DT-2 compound
Mus musculus, Comparative Toxicogenomics Database, MeSH C513505

Effects on cell and tissue processes:
- DT-2 compound inhibits the reaction [Sildenafil Citrate inhibits the reaction [Isoproterenol results in increased striated muscle contraction]], in Heart, Muscle Cells (PMID 20107996)
